N-acetylmuramoyl-L-alanyl-gamma-D-glutamyl-L-lysyl- D-alanyl-diphosphoundecaprenol (cpd23338) in ModelSEED biochemistry

formula C83H135N6O20P2, charge -3, mass 1600.0; SMILES CC(=O)N[C@H]1[C@@H](OP(=O)([O-])OP(=O)([O-])OC/C=C(/C)CC/C=C(/C)CC/C=C(/C)CC/C=C(/C)CC/C=C(/C)CC/C=C(/C)CC/C=C(/C)CC/C=C(/C)CC/C=C(\C)CC/C=C(\C)CCC=C(C)C)O[C@H](CO)[C@@H](O)[C@@H]1O[C@H](C)C(=O)N[C@@H](C)C(=O)N[C@H](CCC(=O)N[C@@H](CCCC[NH3+])C(=O)N[C@H](C)C(=O)[O-])C(=O)[O-]; InChIKey KCROFJGXXSCHGA-YGMFIXCYSA-K

Synonyms: Und-PP-MurNAc-L-Ala-gamma-D-Glu-L-Lys-D-Ala; lipid I (tetrapeptide); mur2Ac(oyl-L-Ala-gamma-D-Glu-L-Lys-D-Ala)-diphosphoundecaprenol; murNAc(oyl-L-Ala-gamma-D-Glu-L-Lys-D-Ala)-diphosphoundecaprenol; murNAcoyl-L-Ala-gamma-D-Glu-L-Lys-D-Ala)-PP-Und; undecaprenyl-diphospho-N-acetylmuramoyl-L-alanyl-gamma-D-glutamyl-L-lysyl- D-alanine

MetaCyc CPD-12303

Formed in:
- di-trans,poly-cis-Undecaprenyl phosphate + UDP-Mur2Ac(oyl-L-Ala-g-D-Glu-L-Lys-D-Ala) <=> UMP + N-acetylmuramoyl-L-alanyl-gamma-D-glutamyl-L-lysyl- D-alanyl-diphosphoundecaprenol (rxn21658, EC 2.7.8.13)
Consumed in:
- UDP-N-acetylglucosamine + N-acetylmuramoyl-L-alanyl-gamma-D-glutamyl-L-lysyl- D-alanyl-diphosphoundecaprenol <=> UDP + H+ + N-acetylmuramoyl-L-alanyl-D-glutamyl-L-lysyl-D-alanine-diphosphoundecaprenyl-N-acetylglucosamine (rxn21657, EC 2.4.1.227)